Type: protein
Organism: Homo sapiens

Curated causal relations that act on it:
1. PHF2 (Lysine-specific demethylase PHF2) up-regulates the activity of [this protein] by binding.
  Evidence (PMID 21532585; Homo sapiens, HEK-293 cell): We found that phosphorylated PHF2 then associates with [this protein], a DNA-binding protein, and induce demethylation of methylated [this protein]. Assembly of the PHF2–[this protein] complex, its recruitment to target promoters, and its H3H9Me2 demethylase activity were dependent on PKA activity.

Regulated entity: ARID5B
Identifier: Q14865
Protein name: AT-rich interactive domain-containing protein 5B